VPS50 (Homo sapiens): relations recorded in Comparative Toxicogenomics Database
Pathway Commons computed the links between genes from records about chemicals. Many just mean that two genes share a chemical or a treatment in the cited papers.

VPS50 has its expression controlled by NOG [PMID 27188386].
VPS50 is affected by (-)-epigallocatechin 3-gallate [PMID 22079256]; Bisphenol B [PMID 34186270]; FR900359 [PMID 37730182]; Lactic Acid [PMID 30851411]; N(alpha)-methyl-L-tryptophan [PMID 31054353]; Resveratrol [PMID 23557933]; acrylamide [PMID 32763439]; aflatoxin B1 [PMID 27153756]; aristolochic acid A [PMID 33212167]; benzo[a]pyrene [PMID 22316170]; benzo[a]pyrene diol epoxide I [PMID 19150397]; bisphenol F [PMID 34186270]; caffeine [PMID 35688186]; coumarin [PMID 35688186]; dicrotophos [PMID 28302478]; dorsomorphin [PMID 27188386]; geldanamycin [PMID 26705709]; methyl methanesulfonate [PMID 23649840]; ochratoxin A [PMID 30559759]; paracetamol [PMID 21420995, 33387578]; perfluorooctane-1-sulfonic acid [PMID 27153767]; potassium chromate [PMID 22079256]; potassium dichromate [PMID 23718831]; sunitinib [PMID 31533062]; trichostatin A [PMID 24935251, 26272509, 27188386].
VPS50 is affected by valproic acid [PMID 24935251, 28001369].